Heme degradation in Haemonchus contortus
Subsystem of Haecon_GEMv05, a genome-scale metabolic model of Haemonchus contortus. It holds 2 reactions and 2 genes.

1. Bilirubin Di-Glucuronide Production (MAR07813)
   bilirubin-monoglucuronoside + UDP-glucuronate -> bilirubin-bisglucuronoside + UDP  (endoplasmic reticulum)
   Genes: V3C99_007068 or V3C99_007540
   Evidence: PMID 6806320, 19880533

2. UDP-Glucuronosyltransferase 1-10 Precursor, Cytosol (MAR11321)
   bilirubin + UDP-glucuronate <-> bilirubin-monoglucuronoside + UDP  (cytosol)
   Evidence: PMID 21749716

Genes: V3C99_007068, V3C99_007540